Reaction: H(+) (MNXM1) + pyruvate (MNXM23) + 3-formylsalicylic acid (MNXM6799) = 2-hydroxy-3-carboxybenzylidenepyruvic acid (MNXM6710) + H2O (WATER)
Mass and charge balanced.
Compounds:
- H(+) (MNXM1; mnx:PROTON), H, charge 1, SMILES [H+]
- pyruvate (MNXM23; chebi:15361), C3H3O3, charge -1, SMILES CC(=O)C(=O)[O-]
- 3-formylsalicylic acid (MNXM6799; chebi:34334), C8H6O4, charge 0, SMILES O=CC1=CC=CC(C(=O)O)=C1O
- 2-hydroxy-3-carboxybenzylidenepyruvic acid (MNXM6710; chebi:19602), C11H8O6, charge 0, SMILES O=C(O)C(=O)/C=C/C1=C(O)C(C(=O)O)=CC=C1
- H2O (WATER; mnx:WATER), H2O, charge 0, SMILES [H]O[H]

The same reaction in each source database:
- KEGG: 2-Hydroxy-3-carboxybenzalpyruvate + H2O <=> 3-Formylsalicylic acid + Pyruvate
- ModelSEED: H2O + 2-Hydroxy-3-carboxybenzalpyruvate = Pyruvate + 3-Formylsalicylic acid

Names: R06923
EC numbers: 4.2.1.-
Source identifiers: KEGG R06923, ModelSEED rxn04732
MetaNetX MNXR110648
